Diclofenac metabolic pathway
Bos taurus pathway, WikiPathways WP3152
This pathway was inferred from Homo sapiens pathway WP2491 with a 66.0% conversion rate.
Classified as: phase I biotransformation pathway via cytochrome P450

CYP metabolism of the diclofenac drug (a NSAID), commonly used to treat pain and inflammatory diseases.

How the pathway is wired (the order is not curated; it follows the arrows of the diagram):
1. diclofenac => 5-hydroxydiclofenac (catalysed by (CYP2C8, CYP2C18, CYP2C19), CYP2B6)
2. diclofenac => 4'-hydroxydiclofenac (catalysed by CYP2C9)
3. diclofenac => 3'-Hydroxydiclofenac (catalysed by CYP2C9)
4. 5-hydroxydiclofenac => 4',5-Dihydroxydiclofenac (catalysed by CYP2C9)
5. 5-hydroxydiclofenac => Metabolite

Members (4): CYP2B6, CYP2C8, CYP2C18, CYP2C19

Compounds: Metabolite, 5-hydroxydiclofenac, 4'-hydroxydiclofenac, 3'-Hydroxydiclofenac, diclofenac, 4',5-Dihydroxydiclofenac

References:
- Bort R et al. (1999) Hepatic metabolism of diclofenac: role of human CYP in the minor oxidative pathways. Biochem Pharmacol. PMID 10449188